Curated chemical-gene interactions, Comparative Toxicogenomics Database
Organism: Mus musculus

The compound results in increased secretion of protein:
- Il13, Il4, Il5 (PMID 17693426)

Compound: methylene diisocyanate (MeSH C059330)
